MNXR200343: reaction in the MetaNetX namespace

Reaction: allenoxanthin (MNXM1560050) = Diadinoxanthin (MNXM50314)
Mass and charge balanced.
Compounds:
- allenoxanthin (MNXM1560050; metacycM:CPD-26445), C40H54O3, charge 0, SMILES CC1=C(C#C/C(C)=C/C=C/C(C)=C/C=C/C=C(C)/C=C/C=C(\C)C=C=C2C(C)(C)C[C@H](O)C[C@@]2(C)O)C(C)(C)C[C@H](O)C1
- Diadinoxanthin (MNXM50314; chebi:177613), C40H54O3, charge 0, SMILES CC1=C(C#C/C(C)=C/C=C/C(C)=C/C=C/C=C(C)/C=C/C=C(C)/C=C/[C@@]23O[C@]2(C)C[C@@H](O)CC3(C)C)C(C)(C)C[C@H](O)C1
EC numbers: 5.3.99.M2

The same reaction in each source database:
- MetaCyc RXN-23871: diadinoxanthin <=> allenoxanthin
